Organism: Homo sapiens
Assembly: Heterodimer

Components:
DBP (D site-binding protein, UniProt Q10586), 1 copy
BATF3 (Basic leucine zipper transcriptional factor ATF-like 3, UniProt Q9NR55), 1 copy

Evidence: physical interaction evidence used in manual assertion (ECO:0000353); intact:EBI-26587128
References: PMID 28186491, PMID 23661758

Complex: bZIP transcription factor complex, BATF3-DBP
Complex Portal accession: CPX-7108
Also called: BATF3-DBP transcription factor complex

Transcription factor complex which binds to a specific DNA consensus sequence to regulate transcription. The DNA recognition sequence depends on the composition of the bZIP dimer with the complex either binding to the preferred region of one of the partners or to a novel bZIP cognate site.

Properties: Dimerization is mediated by the basic leucine-zipper (bZIP) 60-80 amino acid domain, consisting of a highly conserved DNA binding basic region and a more diversified leucine zipper dimerization region. The latter domain adopts an alpha helical structure where leucine, or leucine-like, side chains line up on the same side of the helix and interact with the alpha helix of the leucine zipper of the other family member to enable dimer formation. DNA binding specificity appears to be linked to low-affinity binding sites which guide transcription factors to their cognate target sites.

Gene Ontology: DNA-binding transcription factor activity, RNA polymerase II-specific (GO:0000981); RNA polymerase II transcription regulator complex (GO:0090575); regulation of transcription by RNA polymerase II (GO:0006357); nucleus (GO:0005634); RNA polymerase II transcription regulatory region sequence-specific DNA binding (GO:0000977)